A compound

Properties
- Formula: C13H12BrCl2N3O
- Exact mass: 374.9541
- Mol weight: 377.06

Classification
- Pesticides > Pesticides > Fungicides > Conazole fungicides

Name of this compound: Bromuconazole
KEGG compound C18704

Cross-references
- CAS: 116255-48-2
- PubChem: 124489378
- ChEBI: 81900
